AcnR regulon
Mycobacterium abscessus ATCC 19977, RegPrecise 3

Biological process: Tricarboxylic acid cycle
Effector: Citrate
Regulator family: TetR
Regulator locus tag: MAB_2731
Regulog: AcnR - Mycobacteriaceae
Regulator type: Transcription factor
Size: 3 genes in 2 operons
Method: comparative genomics reconstruction; positions are relative to the first gene's start codon

Regulated operons:
Operon aceA
  Site: CAGTACGAGCGTTCTG at -259 (score 5.3)
  aceA (MAB_4095c): Isocitrate lyase (EC 4.1.3.1)
Operon acnA-acnR
  Site: CGGGACAAGCGTACTG at -44 (score 5.4)
  acnA (MAB_2730): Aconitate hydratase (EC 4.2.1.3)
  acnR (MAB_2731): Aconitase gene transcriptional regulator AcnR, TetR family
